Pathway figure: Genome-scale metabolic modelling enables deciphering ethanol metabolism via the acrylate pathway in the propionate-producer Anaerotignum neopropionicum
Paper: Genome-scale metabolic modelling enables deciphering ethanol metabolism via the acrylate pathway in the propionate-producer Anaerotignum neopropionicum. Sara Benito-Vaquerizo, et al. Microb Cell Fact. 2022;21:116. PMC9205015, F6

Caption: Putative pathways for the production of propanol (blue) and butyrate (orange) in A. neopropionicum. Numbers in reactions correspond to the following enzymes as annotated in the genome, and reaction ids in the model: 1 and 2, aldehyde-alcohol dehydrogenase (rxn09944_c0 and rxn01710_c0); 3, acetoacetyl-CoA thiolase (rxn00178_c0); 4, 3-oxoacyl reductase (rxn03861_c0); 5, 3-hydroxyacyl dehydratase (rxn03874_c0); 6, acryloyl-CoA reductase-EtfAB (rxn00868_c0) or acyl-CoA dehydrogenase-EtfAB; 7, propionate-CoA:lactoyl-CoA transferase (rxn00875_c0)
